MNXR119846: reaction in the MetaNetX namespace

Reaction: (11Z,14Z)-eicosadienoyl-CoA + a glycerolipid = an (11Z,14Z)-icosadienoyl-containing glycerolipid + CoA
Not balanced or not checked.
Compounds:
- (11Z,14Z)-eicosadienoyl-CoA (MNXM1371294; chebi:76410), C41H66N7O17P3S, charge -4, SMILES CCCCC/C=C\C/C=C\CCCCCCCCCC(=O)SCCNC(=O)CCNC(=O)[C@H](O)C(C)(C)COP(=O)([O-])OP(=O)([O-])OC[C@H]1O[C@@H](N2C=NC3=C2N=CN=C3N)[C@H](O)[C@@H]1OP(=O)([O-])[O-]
- a glycerolipid (MNXM55310; metacycM:Glycerolipids), H4*, charge 0, SMILES [H][*]([H])([H])[H]
- an (11Z,14Z)-icosadienoyl-containing glycerolipid (MNXM146659; chebi:88252), C20H35O*, charge 0, SMILES [*]C(=O)CCCCCCCCC/C=C\C/C=C\CCCCC
- CoA (MNXM727276; chebi:57287), C21H32N7O16P3S, charge -4, SMILES CC(C)(COP(=O)([O-])OP(=O)([O-])OC[C@H]1O[C@@H](N2C=NC3=C2N=CN=C3N)[C@H](O)[C@@H]1OP(=O)([O-])[O-])[C@@H](O)C(=O)NCCC(=O)NCCS
EC numbers: 2.3.1

The same reaction in each source database:
- MetaCyc RXN-16098: (11Z,14Z)-icosadienoyl-CoA + a glycerolipid => a [glycerolipid]-(11Z,14Z)-icosadienoate + coenzyme A
